tetracycline resistance (MetaCyc pathway; reactions matched in BKMS-react)

- tetracycline 11a-monooxygenase (EC 1.14.13.231): tetracycline + NADPH + H+ + O2 = 11a-hydroxytetracycline + NADP+ + H2O
   note: natural substrates
   ids: MetaCyc RXN-17967; BRENDA BR51805
- no enzyme assigned: 11a-hydroxytetracycline = 11a-hydroxytetracycline-6,12-hemiketal
   note: natural substrates
   ids: MetaCyc RXN-17968
- no enzyme assigned: 11a-hydroxytetracycline-6,12-hemiketal = unknown compound
   note: natural substrates
   ids: MetaCyc RXN-17970
Gene names in square brackets are Swiss-Prot proteins with that EC number.